Organism: Streptococcus pyogenes MGAS10750
Source: CollecTF

Targets (1):
- MGAS10750_Spy0437: site TGAAAACTTTTTCA at NC_008024.1:425659-425672, EMSA, Visual sequence inspection, PMID 15345406

Regulon: CcpA regulon
Regulator gene: A0A0C6FYN7
